Regulon: HrcA regulon
Organism: Clostridium hiranonis DSM 13275
Source: RegPrecise 3
Regulator type: Transcription factor
Regulation mode: repressor
Size: 4 genes in 2 operons
Method: comparative genomics reconstruction; positions are relative to the first gene's start codon
Biological process: Heat shock response
Effector: Heat shock
Regulator family: HrcA
Regulator locus tag: CLOHIR_02043
Regulog: HrcA - Clostridia-2

Regulated operons:
- hrcA-grpE. Site: TTAGCACTCTTAAACGATGAGTGCTAA at -42 (score 7.4). Genes: hrcA (CLOHIR_02043): Heat-inducible transcription repressor HrcA; grpE (CLOHIR_02044): Heat shock protein GrpE.
- groES-groEL. Site: TTAGCACTCATAGTCTTAGAGTGCTAA at -84 (score 7.5). Genes: groES (CLOHIR_00054): Heat shock protein 60 family co-chaperone GroES; groEL (CLOHIR_00055): Heat shock protein 60 family chaperone GroEL.
